Kinetic measurements of one enzymatic reaction
Homo sapiens: enzyme, SLC22A2 (O15244). Source: Polyspecific cation transporters mediate luminal release of acetylcholine from bronchial epithelium (PMID 15817714).
  forward direction; inhibited by Corticosterone
  forward direction; inhibited by Nicotine
  forward direction; inhibited by Beclomethasone
  forward direction; inhibited by Budesonide
Homo sapiens: enzyme, SLC22A2 (O15244). Source: Identification of the endogenous key substrates of the human organic cation transporter OCT2 and their implication in function of dopaminergic neurons (PMID 17460754).
  forward direction; tissue kidney
Homo sapiens: enzyme, SLC22A2 (O15244). Source: Cloning and characterization of two human polyspecific organic cation transporters (PMID 9260930).
  forward direction; tissue kidney
  forward direction; tissue kidney; inhibited by Decynium 22
  forward direction; tissue kidney; inhibited by Cyanine 863
  forward direction; tissue kidney; inhibited by Tetrapentylammonium
  forward direction; tissue kidney; inhibited by 1-Methyl-4-phenylpyridinium
  forward direction; tissue kidney; inhibited by Quinine
  forward direction; tissue kidney; inhibited by Mepiperphenidol
  forward direction; tissue kidney; inhibited by Desipramine
  forward direction; tissue kidney; inhibited by Procainamide
  forward direction; tissue kidney; inhibited by Tetramethylammonium
  forward direction; tissue kidney; inhibited by 1-Methylnicotinamide
  forward direction; tissue kidney; inhibited by 3-O-Methylisoprenaline
Homo sapiens: enzyme, SLC22A1 (O15245). Source: Amino acids in transmembrane helix 1 confer major functional differences between human and mouse orthologs of the polyspecific membrane transporter OCT1 (PMID 35469921).
  forward direction
Mus musculus: enzyme, Slc22a1 (O08966). Source: Amino acids in transmembrane helix 1 confer major functional differences between human and mouse orthologs of the polyspecific membrane transporter OCT1 (PMID 35469921).
  forward direction
Rattus norvegicus: enzyme, Slc22a1 (Q63089). Source: Selectivity of the polyspecific cation transporter rOCT1 is changed by mutation of aspartate 475 to glutamate (PMID 10570053).
  forward direction
  forward direction; inhibited by Tetramethylammonium
  forward direction; inhibited by Tetrapropylammonium
  forward direction; inhibited by Tetrabutylammonium
  forward direction; inhibited by Tetrapentylammonium
  forward direction; inhibited by Cyanine 863
  forward direction; inhibited by Quinidine
  forward direction; inhibited by Quinine
Rattus norvegicus: enzyme, Slc22a1 (Q63089). Source: Interaction of cations, anions, and weak base quinine with rat renal cation transporter rOCT2 compared with rOCT1 (PMID 11502595).
  forward direction; tissue kidney
  forward direction; tissue kidney; inhibited by Choline
  forward direction; tissue kidney; inhibited by 1-Methylnicotinamide
  forward direction; tissue kidney; inhibited by 1-Methyl-4-phenylpyridinium
  forward direction; tissue kidney; inhibited by Tetrapentylammonium
  forward direction; tissue kidney; inhibited by Cyanine 863
  forward direction; tissue kidney; inhibited by Tetrapropylammonium
  forward direction; tissue kidney; inhibited by Desipramine
  forward direction; tissue kidney; inhibited by Quinidine
  forward direction; tissue kidney; inhibited by Quinine
  forward direction; tissue kidney; inhibited by Guanidine
  forward direction; tissue kidney; inhibited by Procainamide
  forward direction; tissue kidney; inhibited by Mepiperphenidol
  forward direction; tissue kidney; inhibited by Tetramethylammonium
  forward direction; tissue kidney; inhibited by 3-O-Methylisoprenaline
  forward direction; tissue kidney; inhibited by Corticosterone
  forward direction; tissue kidney; inhibited by p-Aminohippurate
  forward direction; tissue kidney; inhibited by 2-Oxoglutarate
  forward direction; tissue kidney; inhibited by Probenecid
Rattus norvegicus: enzyme, Slc22a1 (Q63089). Source: Drug excretion mediated by a new prototype of polyspecific transporter (PMID 7990927).
  forward direction; tissue kidney
  forward direction; tissue kidney; inhibited by Cyanine 863
  forward direction; tissue kidney; inhibited by Decynium 22
  forward direction; tissue kidney; inhibited by Tetrapentylammonium
  forward direction; tissue kidney; inhibited by Quinine
  forward direction; tissue kidney; inhibited by Desipramine
  forward direction; tissue kidney; inhibited by Mepiperphenidol
  forward direction; tissue kidney; inhibited by Procainamide
  forward direction; tissue kidney; inhibited by 1-Methyl-4-phenylpyridinium
  forward direction; tissue kidney; inhibited by 3-O-Methylisoprenaline
  forward direction; tissue kidney; inhibited by Tetramethylammonium
  forward direction; tissue kidney; inhibited by 1-Methylnicotinamide
Rattus norvegicus: enzyme, Slc22a1 (Q63089). Source: Electrogenic properties and substrate specificity of the polyspecific rat cation transporter rOCT1 (PMID 8955087).
  forward direction
Rattus norvegicus: enzyme, Slc22a1 (Q63089). Source: Cloning and functional characterization of a rat renal organic cation transporter isoform (rOCT1A) (PMID 9195965).
  forward direction; tissue kidney
Rattus norvegicus: enzyme, Slc22a2 (Q9R0W2). Source: Interaction of cations, anions, and weak base quinine with rat renal cation transporter rOCT2 compared with rOCT1 (PMID 11502595).
  forward direction; tissue kidney
  forward direction; tissue kidney; inhibited by Choline
  forward direction; tissue kidney; inhibited by 1-Methylnicotinamide
  forward direction; tissue kidney; inhibited by 1-Methyl-4-phenylpyridinium
  forward direction; tissue kidney; inhibited by Tetrapentylammonium
  forward direction; tissue kidney; inhibited by Cyanine 863
  forward direction; tissue kidney; inhibited by Tetrapropylammonium
  forward direction; tissue kidney; inhibited by Desipramine
  forward direction; tissue kidney; inhibited by Quinidine
  forward direction; tissue kidney; inhibited by Quinine
  forward direction; tissue kidney; inhibited by Guanidine
  forward direction; tissue kidney; inhibited by Procainamide
  forward direction; tissue kidney; inhibited by Mepiperphenidol
  forward direction; tissue kidney; inhibited by Tetramethylammonium
  forward direction; tissue kidney; inhibited by 3-O-Methylisoprenaline
  forward direction; tissue kidney; inhibited by Tetrabutylammonium
  forward direction; tissue kidney; inhibited by Corticosterone
  forward direction; tissue kidney; inhibited by p-Aminohippurate
  forward direction; tissue kidney; inhibited by 2-Oxoglutarate
  forward direction; tissue kidney; inhibited by Probenecid

Reaction: Tetraethylammonium <-> Tetraethylammonium (SABIO-RK)